RHEA:56872: (S)-N-acetyl-1-phenylethylamine hydrolase

Enzyme classification: EC 3.5.1.85, (S)-N-acetyl-1-phenylethylamine hydrolase
Equation: (S)-N-acetyl-1-phenylethylamine + H2O = (S)-1-phenylethylamine + acetate
Participants:
- (S)-N-acetyl-1-phenylethylamine: CHEBI:141109; formula C10H13NO, charge 0; SMILES CC(=O)N[C@@H](C)c1ccccc1
- H2O [water]: CHEBI:15377; formula H2O, charge 0; SMILES O
- (S)-1-phenylethylamine [(1S)-1-phenylethanaminium]: CHEBI:141108; formula C8H12N, charge 1; SMILES C[C@H]([NH3+])c1ccccc1
- acetate: CHEBI:30089; formula C2H3O2, charge -1; SMILES CC(=O)[O-]
Reaction SMILES (left to right): CC(=O)N[C@@H](C)C1=CC=CC=C1.[H]O[H]>>C[C@H]([NH3+])C1=CC=CC=C1.CC(=O)[O-]
Status: approved, chemically balanced.
Comment: Published in: "Production, purification, and characterization of a highly enantioselective (S)-N-acetyl-1-phenylethyl amidohydrolase from Rhodococcus." Brunella, A., Graf, M., Kittelmann, M., Lauma, K. and Ghisalba, O. Appl. Microbiol. Biotechnol. 47 (1997) 515–520. doi:10.1007/s002530050965
